Reaction: (6Z,9Z,12Z)-hexadecatrienoate (C16:3) + Galactosylglycerol + (9Z)-octadecenoate = 1,2-Diacyl-3-O-galactosyl-sn-glycerol(18:1(9Z)/16:3(6Z,9Z,12Z)) + 2 H2O
Not balanced or not checked.

The same reaction in each source database:
- BiGG: Galactosylglycerol C9H18O8 + 2 H+ + Octadecenoate (n-C18:1) + (6Z,9Z,12Z)-hexadecatrienoate (C16:3) = 2 H2O H2O + 1,2-Diacyl-3-O-galactosyl-sn-glycerol(18:1(9Z)/16:3(6Z,9Z,12Z))

Names: Galactolipid acylhydrolase (MGDG)(18:1(9Z)/16:3(6Z,9Z,12Z))

Source identifiers: BiGG MGDGH_OLE_HDTE_h
MetaNetX MNXR159652
